Kinetic measurements of one enzymatic reaction
Helianthus tuberosus: trans-cinnamate 4-monooxygenase (EC 1.14.14.91), CYP73A1 (Q04468). Source: Design of fluorescent substrates and potent inhibitors of CYP73As, P450s that catalyze 4-hydroxylation of cinnamic acid in higher plants (PMID 9398253).
  - forward direction; tissue tuber

Reaction: H+ + NADPH + O2 + 2-Naphthalenesulfonic acid <-> H2O + NADP+ + 2-Naphthol-6-sulfonic acid (SABIO-RK)